Organism: Homo sapiens

Steps (the source gives no order; links and order are inferred where one step's product is used by another):

(1) STAMBP binds STAM
STAM + STAMBP → STAMBP:STAM
Takes place in: cytosol
STAMBP (AMSH) was identified as an interacting partner of the SH3 domain of STAM (Tanaka et al. 1999) and later characterized as a Zn2+-dependent ubiquitin isopeptidase with a substrate preference for Lys-63-linked polyubiquitin chains (McCullough et al. 2004, 2006).
At the N terminus STAMBP contains a nuclear localization signal and a microtubule-interacting and transport (MIT) domain that can interact with several chromatin-modifying proteins that are components of the Endosomal sorting complex required for transport (ESCRT) III complex (Sierra et al. 2010). STAMBP binds clathrin heavy chains, which anchors it to endosomes (McCullough et al. 2006, Nakamura et al. 2006) and contains a STAM-interacting motif that binds the SH3 domain of STAM, stimulating the deubiquitinating activity of STAMBP (McCullough et al. 2006, Kim et al. 2006, Sierra et al. 2010).
Where:
  STAMBP:STAM = complex of STAM, STAMBP
PMID: 15314065, 16716190, 17078930, 20159979, 10383417, 16431367
Leads to: step 4

(2) BRISC complex deubiquitinates NLRP3
BRISC complex:K63polyUb-NLRP3 + H2O → K63polyUb + BRISC complex:NLRP3
Takes place in: cytosol
Catalyst: BRISC complex:K63polyUb-NLRP3, K63-linked deubiquitinase activity (active unit: BRCC3)
As part of the cytosolic BRISC complex (Cooper et al. 2009), BRCC3 regulates NLRP3 activity by promoting K63-deubiquitination of its LRR domain (Py et al. 2013). FAM175B (ABRO1), another BRISC subunit, binds directly to NLRP3 leading to FAM175B-dependent recruitment of the BRISC complex which mediates deubiquitination of NLRP3 upon inflammasome activation (Ren G et al.2019). In addition, FAM175B (ABRO1) enhanced BRCC3 protein stability by inhibiting WWP2-mediated ubiquitination and degradation of BRCC3 through the ubiquitin-proteasome pathway (Zhang W et al. 2021).The consequent activation of NLRP3 has been proposed to mediate necrotic cell sensing and the subsequent release of the proinflammatory cytokine IL-1Beta after hypoxic injury (Iyer et al. 2009).
Where:
  BRISC complex:K63polyUb-NLRP3 = complex of K63polyUb-NLRP3, BRISC complex
  K63polyUb-NLRP3: with ubiquitinylated lysine
  BRISC complex = complex of BABAM1, BRCC3, FAM175B (ABRAXAS2), BRE (BABAM2)
  BRISC complex:NLRP3 = complex of NLRP3, BRISC complex
PMID: 30787184, 23246432, 19918053, 19214193, 33107021
Leads to: step 3, step 4

(3) PSMD14 cleaves K63-linked ubiquitin
K63polyUb → K63-Ub
Takes place in: cytosol
Catalyst: PSMD14, K63-linked deubiquitinase activity
PSMD14 (RPN11, POH1) is a subunit of the proteasomal 19S lid complex that specifically cleaves Lysine-63-linked polyubiquitin chains (Yao & Cohen 2002, Butler et al. 2012).
Where:
  K63-Ub = any of Ub-63-RPS27A, Ub-63-UBA52, Ub-63-UBB, Ub-139-UBB(77-152), Ub-215-UBB(153-228), Ub-63-UBC, Ub-139-UBC(77-152), Ub-215-UBC(153-228), Ub-291-UBC(229-304), Ub-367-UBC(305-380), Ub-443-UBC(381-456), Ub-519-UBC(457-532), Ub-595-UBC(533-608), Ub-671-UBC(609-684)
  Ub-63-RPS27A: with ubiquitinylated lysine at 63
  Ub-63-UBA52: with ubiquitinylated lysine at 63
  Ub-63-UBB: with ubiquitinylated lysine at 63
  Ub-139-UBB(77-152): with ubiquitinylated lysine at 139
  Ub-215-UBB(153-228): with ubiquitinylated lysine at 215
  Ub-63-UBC: with ubiquitinylated lysine at 63
  Ub-139-UBC(77-152): with ubiquitinylated lysine at 139
  Ub-215-UBC(153-228): with ubiquitinylated lysine at 215
  Ub-291-UBC(229-304): with ubiquitinylated lysine at 291
  Ub-367-UBC(305-380): with ubiquitinylated lysine at 367
  Ub-443-UBC(381-456): with ubiquitinylated lysine at 443
  Ub-519-UBC(457-532): with ubiquitinylated lysine at 519
  Ub-595-UBC(533-608): with ubiquitinylated lysine at 595
  Ub-671-UBC(609-684): with ubiquitinylated lysine at 671
PMID: 12353037, 22909820, 12183636

(4) STAMBPL1 is a deubiquitinase
K63polyUb → K63-Ub
Takes place in: cytosol
Catalyst: STAMBPL1, K63-linked deubiquitinase activity
Positive regulators: STAMBP:STAM
STAMBPL1 (AMSH-LP) has Lys-63 deubiquitinase activity (Sato et al. 2008) and positively regulates TGF-beta signaling (Ibarolla et al. 2004) but unlike STAMBP (AMSH1) it does not bind STAM (Kikuchi et al. 2003).
PMID: 12810066, 14728725, 18758443

(5) MYSM1 deubiquitinates Histone H2A
H2O + MYSM1:EP300:KAT2B:Ub-histone H2A → MYSM1:EP300:KAT2B:Histone H2A + Ubiquitin
Takes place in: nucleoplasm
Catalyst: MYSM1:EP300:KAT2B:Ub-histone H2A, cysteine-type deubiquitinase activity (EC 3.4.19.12)
MYSM1 is required for full activation of several transcriptional events, including androgen receptor (AR)-regulated target genes in prostate cancer cells. It is part of a regulatory protein complex with the histone acetyltransferase EP300 (p300) and KAT2B (CBP-associated factor (p/CAF)), regulating transcriptional initiation and elongaion by coordinating histone acetylation, H2A deubiquitination and linker histone dissociation. MYSM1 preferentially deubiquitinates H2A in hyperacetylated nucleosomes (Zhu et al. 2007).
Where:
  MYSM1:EP300:KAT2B:Ub-histone H2A = complex of Ub-histone H2A, MYSM1:EP300:KAT2B
  Ub-histone H2A = any of Ub-HIST3H2A, Ub-histone HIST2H2A, Ub-histone HIST1 H2A
  Ub-HIST3H2A: with ubiquitinylated lysine at 120
  Ub-histone HIST2H2A = any of Ub-HIST2H2AA3, Ub-HIST2H2AB, Ub-HIST2H2AC
  Ub-HIST2H2AA3: with ubiquitinylated lysine at 120
  Ub-HIST2H2AB: with ubiquitinylated lysine at 120
  Ub-HIST2H2AC: with ubiquitinylated lysine at 120
  Ub-histone HIST1 H2A = any of Ub-HIST1H2AA (H2AC1), Ub-HIST1H2AB (H2AC4), Ub-HIST1H2AC (H2AC6), Ub-HIST1H2AD (H2AC7), Ub-HIST1H2AG, Ub-HIST1H2AH, Ub-HIST1H2AJ
  Ub-HIST1H2AA (H2AC1): with ubiquitinylated lysine at 120
  Ub-HIST1H2AB (H2AC4): with ubiquitinylated lysine at 120
  Ub-HIST1H2AC (H2AC6): with ubiquitinylated lysine at 120
  Ub-HIST1H2AD (H2AC7): with ubiquitinylated lysine at 120
  Ub-HIST1H2AG: with ubiquitinylated lysine at 120
  Ub-HIST1H2AH: with ubiquitinylated lysine at 120
  Ub-HIST1H2AJ: with ubiquitinylated lysine at 120
  MYSM1:EP300:KAT2B = complex of MYSM1, KAT2B, EP300
  MYSM1:EP300:KAT2B:Histone H2A = complex of MYSM1:EP300:KAT2B, Histone H2A
  Histone H2A = any of Histone HIST1H2A, Histone HIST2H2A, HIST3H2A
  Histone HIST1H2A = any of HIST1H2AA (H2AC1), HIST1H2AB (H2AC4), HIST1H2AC (H2AC6), HIST1H2AD (H2AC7), HIST1H2AG, HIST1H2AH, HIST1H2AJ
  Histone HIST2H2A = any of HIST2H2AA3, HIST2H2AB, HIST2H2AC
  Ubiquitin = any of RPS27A(1-76), UBA52(1-76), UBB(1-76), UBB(77-152), UBB(153-228), UBC(1-76), UBC(77-152), UBC(153-228), UBC(229-304), UBC(305-380), UBC(381-456), UBC(457-532), UBC(533-608), UBC(609-684)
PMID: 17707232

(6) BRCA1-A complex deubiquitinates K63polyUb-histone H2A
BRCA1-A Complex:K63polyUb-histone H2A + H2O → BRCA1-A Complex:Histone H2A + K63polyUb
Takes place in: nucleoplasm
Catalyst: BRCA1-A Complex:K63polyUb-histone H2A, K63-linked deubiquitinase activity (active unit: BRCC3)
BRCC3 (BRCC36) as part of the BRCA1-A complex, antagonizes RNF8-Ubc13-dependent ubiquitination events at DNA double strand breaks (Shao et al. 2009), specifically removing Lysine-63-linked polyubiquitin on histone H2A and H2AX. K63-linked polyubiquitination of H2A is induced by DNA damage and is required for the DNA repair response (Cao & Yan, 2012).
Where:
  BRCA1-A Complex:K63polyUb-histone H2A = complex of K63polyUb-histone H2A, BRCA1-A Complex
  K63polyUb-histone H2A = any of K63polyUb-histone HIST1H2A, K63polyUb-histone HIST2H2A, K63polyUb-HIST3H2A
  K63polyUb-histone HIST1H2A = any of K63polyUb-HIST1H2AA (H2AC1), K63polyUb-HIST1H2AB (H2AC4), K63polyUb-HIST1H2AC (H2AC6), K63polyUb-HIST1H2AD (H2AC7), K63polyUb-HIST1H2AG, K63polyUb-HIST1H2AH, K63polyUb-HIST1H2AJ
  K63polyUb-HIST1H2AA (H2AC1): with ubiquitinylated lysine at 120
  K63polyUb-HIST1H2AB (H2AC4): with ubiquitinylated lysine at 120
  K63polyUb-HIST1H2AC (H2AC6): with ubiquitinylated lysine at 120
  K63polyUb-HIST1H2AD (H2AC7): with ubiquitinylated lysine at 120
  K63polyUb-HIST1H2AG: with ubiquitinylated lysine at 120
  K63polyUb-HIST1H2AH: with ubiquitinylated lysine at 120
  K63polyUb-HIST1H2AJ: with ubiquitinylated lysine at 120
  K63polyUb-histone HIST2H2A = any of K63polyUb-HIST2H2AA3, K63polyUb-HIST2H2AB, K63polyUb-HIST2H2AC
  K63polyUb-HIST2H2AA3: with ubiquitinylated lysine at 120
  K63polyUb-HIST2H2AB: with ubiquitinylated lysine at 120
  K63polyUb-HIST2H2AC: with ubiquitinylated lysine at 120
  K63polyUb-HIST3H2A: with ubiquitinylated lysine at 120
  BRCA1-A Complex = complex of BRCC3, UIMC1, p-S406-ABRA1 (ABRAXAS1), BRE (BABAM2), BRCA1:BARD1, BABAM1
  p-S406-ABRA1 (ABRAXAS1): with O-phospho-L-serine at 406
  BRCA1:BARD1 = any of BRCA1:BARD1, K6PolyUb-BRCA1:K6PolyUb-BARD1
  K6PolyUb-BRCA1:K6PolyUb-BARD1 = complex of K6PolyUb-BARD1, K6PolyUb-BRCA1
  K6PolyUb-BARD1: with ubiquitinylated lysine
  K6PolyUb-BRCA1: with ubiquitinylated lysine
  BRCA1-A Complex:Histone H2A = complex of BRCA1-A Complex, Histone H2A
PMID: 22649782, 19202061

Members (31): ABRAXAS1, ABRAXAS2, BABAM1, BABAM2, BARD1, BRCA1, BRCC3, EP300, H2AC1, H2AC11, H2AC12, H2AC14, H2AC18, H2AC20, H2AC21, H2AC25, H2AC4, H2AC6, H2AC7, KAT2B, MYSM1, NLRP3, PSMD14, RPS27A, STAM, STAMBP, STAMBPL1, UBA52, UBB, UBC, UIMC1

Pathway: Metalloprotease DUBs
Reactome R-HSA-5689901

Part of: Deubiquitination

The JAB1/MPN +/MOV34 (JAMM) domain metalloproteases cleave the isopeptide bond at or near the the attachment point of polyubiquitin and substrate. PSMD14 (RPN11), STAMBP (AMSH), STAMBPL1 (AMSH-LP), and BRCC3 (BRCC36) are highly specific for the K63 poly-Ub linkage, which may be a general characteristic (Eletr & Wilkinson 2014). Two multisubunit complexes represented elsewhere in Reactome contain JAMM DUBs. The proteasome 19S lid complex includes PSMD14, an endopeptidase that cleaves poly-Ub chains from substrates as they are degraded by the proteasome (Verma et al. 2002). The COP9-Signalosome contains COPS5 (CSN5), which deconjugates the Ub-like modifier Nedd8, modulating the activity of the SCF E3 ligase (Cope et al. 2002).
JAMM DUB catalysis requires nucleophilic attack on the carbonyl carbon of the isopeptide bond by an activated water molecule bound to Zn2+ and a conserved glutamate. A negatively-charged tetrahedral transition state ensues, and a nearby conserved Ser/Thr in the JAMM domains stabilizes the oxyanion. The tetrahedral intermediate then collapses and the Glu serves as a general base donating a proton to the leaving Lys side chain (Ambroggio et al. 2004).
PMID: 12183637, 14737182, 23845989, 12183636